Organisms with evidence: Saccharopolyspora erythraea, Saccharopolyspora erythraea NRRL 2338
Source: MetaCyc
The source copy stores no step order; order and directions below are inferred from shared metabolites.

Reaction steps:
1. propanoyl-CoA + 6 (S)-methylmalonyl-CoA + 6 NADPH + 12 H+ => 6-deoxyerythronolide B + 7 coenzyme A + 6 CO2 + H2O + 6 NADP+ (EC 2.3.1.94)
   enzyme: 6-deoxyerythronolide B synthase [Saccharopolyspora erythraea], encoded by eryA1 (Q03131) + eryA2 (Q03132) + eryA3 (Q03133); cofactors: 4'-phosphopantetheine
2. 6-deoxyerythronolide B + oxygen + 2 reduced ferredoxin [iron-sulfur] cluster + 2 H+ => erythronolide B + H2O + 2 oxidized ferredoxin [iron-sulfur] cluster (EC 1.14.15.35)
   enzyme: 6-deoxyerythronolide B 6S-monooxygenase, gene not recorded; cofactors: heme b
   enzyme: 6-deoxyerythronolide B monooxygenase [Saccharopolyspora erythraea], encoded by eryF
3. dTDP-β-L-mycarose + erythronolide B <=> 3-α-mycarosylerythronolide B + dTDP + H+ (EC 2.4.1.328)
   enzyme: dTDP-L-mycarosyl: erythronolide B mycarosyltransferase [Saccharopolyspora erythraea], encoded by eryBV (A4F7N6)
4. dTDP-D-desosamine + 3-α-mycarosylerythronolide B => erythromycin D + dTDP + H+ (EC 2.4.1.278)
   enzyme: 3-L-mycarosyl erythronolide B desosaminyltransferase [Saccharopolyspora erythraea], encoded by eryCIII (SACE_0726) + eryCII (SACE_0725)

Genes (7): eryA1, eryA2, eryA3, eryF, eryBV, eryCIII, eryCII

This is the pathway erythromycin D biosynthesis

Identifier: PWY-7106
Pathway class: Macrolide Antibiotic Biosynthesis
Part of: superpathway of erythromycin biosynthesis (without sugar biosynthesis); superpathway of erythromycin biosynthesis; superpathway of megalomicin A biosynthesis
Expected taxonomic range: Bacteria
